MNXR157695: Galactolipid galactosyltransferase(18:1(9Z)/16:2(9Z,12Z))

Reaction: 1,2-Diacyl-sn-glycerol(20:5(5Z,8Z,11Z,14Z,17Z)/16:0) + Digalactosyl-diacylglycerol(18:1(9Z)/16:2(9Z,12Z)) = 1,2-Diacyl-3-O-galactosyl-sn-glycerol(18:1(9Z)/16:2(9Z,12Z)) + 1,2-Diacyl-3-O-galactosyl-sn-glycerol(20:5(5Z,8Z,11Z,14Z,17Z)/16:0)
Not balanced or not checked.
Compounds:
- 1,2-Diacyl-sn-glycerol(20:5(5Z,8Z,11Z,14Z,17Z)/16:0) (MNXM1091563; biggM:12dgr205n3160)
- Digalactosyl-diacylglycerol(18:1(9Z)/16:2(9Z,12Z)) (MNXM1092841; biggM:dgdg1819Z162n4)
- 1,2-Diacyl-3-O-galactosyl-sn-glycerol(18:1(9Z)/16:2(9Z,12Z)) (MNXM1093374; biggM:mgdg1819Z162n4)
- 1,2-Diacyl-3-O-galactosyl-sn-glycerol(20:5(5Z,8Z,11Z,14Z,17Z)/16:0) (MNXM1093377; biggM:mgdg205n3160)

The same reaction in each source database:
- BiGG GGGT_OLE_HDDE_7_h (Galactolipid galactosyltransferase(18:1(9Z)/16:2(9Z,12Z))): 1,2-Diacyl-sn-glycerol(20:5(5Z,8Z,11Z,14Z,17Z)/16:0) + Digalactosyl-diacylglycerol(18:1(9Z)/16:2(9Z,12Z)) = 1,2-Diacyl-3-O-galactosyl-sn-glycerol(20:5(5Z,8Z,11Z,14Z,17Z)/16:0) + 1,2-Diacyl-3-O-galactosyl-sn-glycerol(18:1(9Z)/16:2(9Z,12Z))
